Physiological and physiopathological UPR activated pathways in B cells
Role of the Unfolded Protein Response in β Cell Compensation and Failure during Diabetes. Nabil Rabhi, et al. J Diabetes Res. 2014;2014:795171. PMC4000654, Figure 1

Physiological and physiopathological UPR activated pathways in β cells. (a) Under physiological conditions, increased proinsulin synthesis in response to postprandial glucose activates UPR to reduce ER stress and to promote β cell adaptation. The UPR triggers transcription of folding protein (BiP, GRP94,…), protein quality control (ERAD), UPR retrocontrol protein (GADD34), and attenuates protein translation (elF2α). Additionally, the UPR regulates calcium homeostasis via PERK, promotes proinsulin synthesis via IRE1α, and increases insulin secretion via a WFS1-AC8 pathway. (b) Under physiopathological conditions, the UPR is hyperactivated leading to IRE1α hyperphosphorylation, which in turn induces proinsulin mRNA degradation, JNK pathway activation, and XBP1 mRNA splicing. XBP1s alone or in synergy with ATF6 lead to expression of ER chaperon (Herp1, EDEM, HRD1, p58IPK, and ERAD) and subsequent ER expansion. Both ATF4 and sXBP1 increase CHOP mRNA expression. Under these conditions the UPR feedback is deregulated.

Possible Homo sapiens genes, matched automatically to the figure's text: ATF6, EIF2A, ATF4, XBP1
